# Phospholipid
KEGG compound C00865

Properties:
* Formula: C5H6O8PR3

Reactions:
* Phospholipid + 1,2-Diacyl-sn-glycerol <=> Lysophospholipid + Triacylglycerol (R05333, EC 2.3.1.158)

Pathways:
* ABC transporters (map02010)
* Fat digestion and absorption (map04975)
* Bile secretion (map04976)
* Cholesterol metabolism (map04979)
* Lipid and atherosclerosis (map05417)

Classification:
* Risk category of Japanese OTC drugs > Third-class OTC drugs > Inorganic and organic chemicals > Phospholipid

Comment:
* Generic compound in reaction hierarchy

Cross-references:
* PubChem: 4122
* ChEBI: 136912 16247
